pyruvate(out) + Na(+)(out) = pyruvate(in) + Na(+)(in)
Rhea reaction RHEA:75799

Left side:
- pyruvate (outside): CHEBI:15361; formula C3H3O3, charge -1; SMILES CC(=O)C(=O)[O-]
- Na(+) [sodium(1+)] (outside): CHEBI:29101; formula Na, charge 1; SMILES [Na+]
Right side:
- pyruvate (inside): CHEBI:15361; formula C3H3O3, charge -1; SMILES CC(=O)C(=O)[O-]
- Na(+) [sodium(1+)] (inside): CHEBI:29101; formula Na, charge 1; SMILES [Na+]
Reaction SMILES (left to right): CC(=O)C(=O)[O-].[Na+]>>CC(=O)C(=O)[O-].[Na+]
Status: approved, transport across a membrane, chemically balanced.
Cross-references: Reactome R-HSA-429749.5; Reactome R-HSA-8876312.3

Enzymes curated in Swiss-Prot (4 proteins, 4 organisms):
- Danio rerio (Zebrafish) (Brachydanio rerio): slc5a12, Sodium-coupled monocarboxylate transporter 2 (Q7T384; experimental; PMID:17255103)
- Bos taurus (Bovine): SLC5A12, Sodium-coupled monocarboxylate transporter 2 (A7MBD8; by similarity)
- Homo sapiens (Human): SLC5A12, Sodium-coupled monocarboxylate transporter 2 (Q1EHB4; by similarity)
- Mus musculus (Mouse): Slc5a12, Sodium-coupled monocarboxylate transporter 2 (Q49B93; by similarity)

Literature: PMID:17255103
